GPS1
Organism: Homo sapiens
Identifier: Q13098
Protein name: COP9 signalosome complex subunit 1

Regulation collected from pathway and interaction resources:
ATR (Serine/threonine-protein kinase ATR) acts on GPS1 [HPRD, PhosphoSite, SPIKE, iPTMnet, phosphoELM; PMID 26986008, 18077418]
ATM (Serine-protein kinase ATM) acts on GPS1 [PhosphoSite, SPIKE; PMID 17525332]
ESR1 (Estrogen receptor) regulates transcription of GPS1 [HTRIdb; PMID 18414489]
MYC (Myc proto-oncogene protein) regulates transcription of GPS1 [HTRIdb; PMID 18414489]
hsa-let-7c-5p targets the mRNA of GPS1 [miRTarBase; PMID 21530537]
hsa-let-7e* targets the mRNA of GPS1 [miRTarBase; PMID 21530537]
hsa-let-7f-5p targets the mRNA of GPS1 [miRTarBase; PMID 21530537]
hsa-let-7i targets the mRNA of GPS1 [miRTarBase; PMID 21530537]
Phosphorylation at Ser474 by ATR [PhosphoSite]; ATM [PhosphoSite]
Phosphorylation at Ser510 by ATR [HPRD, PhosphoSite, phosphoELM]
Binding partners, no direction known: COPS2 [HINT, HPRD, HuRI, InnateDB, IntAct, Lit-BM-17; PMID 10903862, 11114242, 11285227, 11337588, 19141280, 20399188, 24421388, 25043011, 27029275, 31444342, 32034103, 33961781, 38332366, 19444310, 32296183, 16045761, 22414063, 26186194]; COPS3 [HINT, HPRD, InnateDB, Lit-BM-17; PMID 10903862, 11114242, 11285227, 11337588, 19141280, 20399188, 24421388, 25043011, 27029275, 31444342, 32034103, 33961781, 38332366, 19444310, 9535219, 16036220, 22414063, 26186194]; COPS4 [HINT, Lit-BM-17; PMID 11114242, 20399188, 25043011, 27029275, 32034103, 33961781, 19295130, 22414063]; COPS5 [HINT, HPRD, InnateDB, IntAct; PMID 19444310, 19615732, 20399188, 24421388, 27029275, 32034103, 33961781, 11285227, 11337588]; COPS6 [HINT, HPRD; PMID 19141280, 19615732, 20399188, 24421388, 25043011, 27029275, 31444342, 32034103, 33961781, 38332366, 11285227, 11337588]; COPS7A [HINT, HPRD; PMID 20399188, 25043011, 27029275, 33961781, 11285227, 11337588]; COPS8 [BioGRID, HINT, HPRD, InnateDB; PMID 12324474, 19141280, 20399188, 24421388, 25043011, 27029275, 31444342, 32034103, 33961781, 11285227, 11337588, 19444310]; CUL1 [HINT, HPRD, InnateDB; PMID 19141280, 21145461, 11337588, 16036220]; CUL3 [HINT, HPRD; PMID 27029275, 33961781, 34591642, 37207277, 11337588]; DDB1 [HINT, Lit-BM-17; PMID 22767593, 27029275, 33961781, 35271311, 16949367]; GFER [IntAct, SPIKE; PMID 15304329]; TBC1D17 [HPRD, SPIKE; PMID 16169070]

Intercellular roles and location: intracellular